Pathway: putrescine biosynthesis via L-ornithine pathway
Organism: Saccharomyces cerevisiae (strain ATCC 204508 / S288c) (Baker's yeast)

Class: Amine and polyamine biosynthesis

Sub-pathway: putrescine from L-ornithine
Step 1 of 1: Ornithine decarboxylase, gene SPE1 (YKL184W), UniProt P08432, EC 4.1.1.17
  L-ornithine + H(+) = putrescine + CO2 [RHEA:22964] PMID:6795198
  Cofactors: pyridoxal 5'-phosphate
  Regulation: Inhibited by antizyme (AZ) OAZ1 in response to polyamine levels. AZ inhibits the assembly of the functional homodimer by binding to ODC monomers and targeting them for ubiquitin-independent proteolytic destruction by the 26S proteasome.
  Location: Cytoplasm
  Evidence for the pathway: curator inference (PMID:6754461)
